Subunit: TARDBP
Organism: Homo sapiens

Complexes listed under this subunit:
1. ANXA11 x6, TARDBP x6 [PDB; PDB:9fof, PDB:9for]
2. TARDBP x4 [PDB; PDB:6n3c, PDB:5mdi, PDB:7kwz, PDB:6n3a, PDB:8qxb, PDB:5wiq, PDB:8qxa, PDB:7py2]